Text mining of the figure suggests these Homo sapiens genes: RUNX2, TRAF6, TRAF2, TRAF5, NFATC1
Text mining of the figure suggests these Mus musculus genes: Runx2, Traf6, Traf2, Traf5, Nfatc1

Caption: The RANK/RANKL/OPG signaling pathway in bone. RANKL is produced by osteoblasts in membrane form and is cleaved by metalloproteinases to its soluble form. The soluble form of RANKL is neutralized by circulating OPG or is bound to RANK at the osteoclast membrane, inducing a signaling cascade involving TRAF−2, −5, −6, PI3K, and MAPK, leading to the activation of the transcription factors NFATC1 and NF-κB, which are essential for bone resorption. Mature osteoclasts can also produce small extracellular RANK vesicles on their surface. These vesicles bind to the membrane form of RANKL on osteoblasts, inducing reverse signaling and promoting osteoblast differentiation. Created with BioRender.com.
Paper: The Roles of RANK/RANKL/OPG in Cardiac, Skeletal, and Smooth Muscles in Health and Disease. Laetitia Marcadet, et al. Front Cell Dev Biol. 2022;10:903657. PMC9181319, F1
Pathway figure: Roles of RANK/RANKL/OPG in Cardiac, Skeletal, and Smooth Muscles in Health and Disease
